TSC1+TSC2 complex

Organism: Homo sapiens

Subunits
Hamartin (TSC1, UniProt Q92574). In complex with TSC2, inhibits the nutrient-mediated or growth factor-stimulated phosphorylation of S6K1 and EIF4EBP1 by negatively regulating mTORC1 signaling (PubMed:12271141, PubMed:28215400). Seems not to be required for TSC2 GAP activity towards RHEB (PubMed:15340059). Implicated as a tumor suppressor. Involved in microtubule-mediated protein transport, but this seems to be due to unregulated mTOR signaling (By similarity). Acts as a co-chaperone for HSP90AA1 facilitating HSP90AA1 chaperoning of protein clients such as kinases, TSC2 and glucocorticoid receptor NR3C1 (PubMed:29127155). Increases ATP binding to HSP90AA1 and inhibits HSP90AA1 ATPase activity (PubMed:29127155). Competes with the activating co-chaperone AHSA1 for binding to HSP90AA1, thereby providing a reciprocal regulatory mechanism for chaperoning of client proteins (PubMed:29127155). Recruits TSC2 to HSP90AA1 and stabilizes TSC2 by preventing the interaction between TSC2 and ubiquitin ligase HERC1 (PubMed:16464865, PubMed:29127155).
Tuberin (TSC2, UniProt P49815)

Reactions it takes part in
TSC1+TSC2 complex => TSC1+TSC2 complex Phosphorylated